Organism: Mus musculus
Source: CORUM 5.0

Subunits:
- Msh2
- Prkar1b
- Zfp57

Complex: Msh2-Kap1-Zfp57 complex